Organism: Cucurbita maxima (Pumpkin) (Winter squash)

Sub-pathway: ethylene from S-adenosyl-L-methionine
Step 1 of 2: 1-aminocyclopropane-1-carboxylate synthase CMW33, gene ACS1, UniProt P23599, EC 4.4.1.14
  S-adenosyl-L-methionine = 1-aminocyclopropane-1-carboxylate + S-methyl-5'-thioadenosine + H(+) [RHEA:21744]
  Cofactors: pyridoxal 5'-phosphate
Step 1 of 2: 1-aminocyclopropane-1-carboxylate synthase CMA101, gene ACS2, UniProt Q00257, EC 4.4.1.14
  S-adenosyl-L-methionine = 1-aminocyclopropane-1-carboxylate + S-methyl-5'-thioadenosine + H(+) [RHEA:21744]
  Cofactors: pyridoxal 5'-phosphate

Pathway: ethylene biosynthesis via S-adenosyl-L-methionine (alkene biosynthesis) in Cucurbita maxima (Pumpkin) (Winter squash).
